Curated chemical-gene interactions, Comparative Toxicogenomics Database
Organism: Salmo salar

Effects on cell and tissue processes:
- [Arachidonic Acid affects unsaturated fatty acid biosynthetic process] which results in increased abundance of the compound, in Hepatocytes (PMID 31536758)
- [[Chlorpyrifos co-treated with Arachidonic Acid] affects unsaturated fatty acid biosynthetic process] which results in increased abundance of the compound, in Hepatocytes (PMID 31536758)
- [[Chlorpyrifos co-treated with Eicosapentaenoic Acid co-treated with Arachidonic Acid] affects unsaturated fatty acid biosynthetic process] which results in increased abundance of the compound, in Hepatocytes (PMID 31536758)
- [Chlorpyrifos results in decreased unsaturated fatty acid biosynthetic process] which results in decreased abundance of the compound, in Hepatocytes (PMID 31536758)

Compound: adrenic acid (MeSH C011395)
